MIR4524A (Homo sapiens): relations recorded in Comparative Toxicogenomics Database

MIR4524A is affected by N-acetyl-L-cysteine [PMID 25092309]; paracetamol [PMID 25092309].